Il28ra: innate immunity interactions
Curated in InnateDB. Organism: Mus musculus.

- Il28ra physically interacts with Stat3 (physical interaction; Il28ra dna). chromatin immunoprecipitation assays, fibroblast, embryonic fibroblast cell line, PMID 18065416